EC 4.2.1.1: carbonic anhydrase (BRENDA) (part 4 of 30)
Reaction: H2CO3 = CO2 + H2O

Gao, J.; Wu, Q.; Carbeck, J.; Lei, Q.P.; Smith, R.D.; Whitesides, G.M. Probing the energetics of dissociation of carbonic anhydrase-ligand complexes in the gas phase (1999), Biophys. J., 76, 3253-3260.
Organisms: Bos taurus, Homo sapiens
Natural substrates and products: H2CO3 <=> CO2 + H2O [Homo sapiens, Bos taurus]
Inhibitors (-): 2-nitrobenzenesulfonamide [Homo sapiens]; 4-nitrobenzenesulfonamide [Homo sapiens]; benzenesulfonamide [Bos taurus, Homo sapiens]
Stability: noncovalent complexes with benzenesulfonamide inhibitors are highly stable [Homo sapiens]
Names used: CAII [Homo sapiens, Bos taurus]; carbonic anhydrase [Homo sapiens, Bos taurus]; carbonic anhydrase II [Homo sapiens, Bos taurus]

Kimber, M.S.; Pai, E.F. The active site architecture of Pisum sativum beta-carbonic anhydrase is a mirror image of that of alpha-carbonic anhydrases (2000), EMBO J., 19, 1407-1418.
Organisms: Pisum sativum
Natural substrates and products: H2CO3 <=> CO2 + H2O
Metals and ions: Zn2+ (active site zinc ion)
Inhibitors (-): acetic acid
Subunits: octamer (8 * 25000, assembled as a dimer of dimers of dimers, crystallography)
Molecular weight: 25000 Da (8 * 25000, assembled as a dimer of dimers of dimers, crystallography)
Crystal structure: in complex with the inhibitor acetic acid, crystals of the orthorhombic space group C222 with cell parameters a : 136.9 A, b : 143.3 A, c : 202.1 A
Names used: beta-CA; beta-carbonic anhydrase

Elleby, B.; Sjoeblom, B.; Lindskog, S. Changing the efficiency and specificity of the esterase activity of human carbonic anhydrase II by site-specific mutagenesis (1999), Eur. J. Biochem., 262, 516-521.
Organisms: Homo sapiens
Natural substrates and products: H2CO3 <=> CO2 + H2O
Substrates and products: 2-nitrophenyl acetate + H2O -> 2-nitrophenol + acetate; 3-nitrophenyl acetate + H2O -> 3-nitrophenol + acetate; 4-nitrophenyl acetate + H2O -> 4-nitrophenol + acetate; 4-nitrophenyl propionate + H2O -> 4-nitrophenol + propionate
Inhibitors (-): 2-Nitrophenol (product inhibition)
Variants: A65L (site-specific mutagenesis, enhancement of activity with all substrates, about 5fold increase in activity with 4-nitrophenyl acetate); A65L/T200G (site-specific mutagenesis, 5fold increase in activity with 4-nitrophenylacetate); A65L/T200R (site-specific mutagenesis, 4fold increase in activity with 4-nitrophenylacetate); L198A (site-specific mutagenesis, 5fold decrease in activity with 4-nitrophenylacetate); T200A (site-specific mutagenesis, enhancement of activity with all substrates, about 2fold increase in activity with 4-nitrophenyl acetate); T200D (site-specific mutagenesis, 93fold decrease in activity with 4-nitrophenylacetate); T200G (site-specific mutagenesis, 3fold increase in activity with 4-nitrophenyl acetate); T200H (site-specific mutagenesis, enhancement of activity with all substrates, 2fold increase in activity with 4-nitrophenyl acetate); T200I (site-specific mutagenesis, enhancement of activity with all substrates, 1.5fold increase in activity with 4-nitrophenyl acetate); T200K (site-specific mutagenesis, enhancement of activity with all substrates, 1.3fold increase in activity with 4-nitrophenyl acetate); T200N (site-specific mutagenesis, enhancement of activity with all substrates); T200R (site-specific mutagenesis, enhancement of activity with all substrates, 7fold increase in activity with 4-nitrophenyl acetate); T200S (site-specific mutagenesis, 3fold increase in activity with 4-nitrophenyl acetate, decrease in activity with all other substrates); T200V (site-specific mutagenesis, decrease in activity with all substrates); V121A (site-specific mutagenesis, 4fold decrease in activity with 4-nitrophenylacetate); V143A (site-specific mutagenesis, 2fold decrease in activity with 4-nitrophenylacetate); V143G (site-specific mutagenesis, 6fold decrease in activity with 4-nitrophenylacetate); V207A (site-specific mutagenesis, 1.5fold decrease in activity with 4-nitrophenylacetate); Y7F (site-specific mutagenesis, enhancement of activity with all substrates); Y7F/T200G (site-specific mutagenesis, 1.5fold increase in activity with 4-nitrophenylacetate); Y7F/T200R (site-specific mutagenesis, 7.5fold increase in activity with 4-nitrophenylacetate)
Names used: human carbonic anhydrase II

Elleby, B.; Sjoeblom, B.; Tu, C.; Silverman, D.N.; Lindskog, S. Enhancement of catalytic efficiency by the combination of site-specific mutations in a carbonic anhydrase-related protein (2000), Eur. J. Biochem., 267, 5908-5915.
Organisms: Mus musculus
Natural substrates and products: H2CO3 <=> CO2 + H2O
Inhibitors (-): Cl-; CN-; I-; N3-; NCO-; NO3-; SCN-
Ki: 0.0065 mM for CN- (pH 7.0, 10°C, double mutant R94H/E92Q); 0.0071 mM for NCO- (pH 7.0, 10°C, double mutant R94H/E92Q); 0.12 mM for SCN- (pH 7.0, 10°C, double mutant R94H/E92Q); 0.27 mM for N3- (pH 7.0, 10°C, double mutant R94H/E92Q); 12.1 mM for NO3- (pH 7.0, 10°C, double mutant R94H/E92Q); 21.4 mM for I- (pH 7.0, 10°C, double mutant R94H/E92Q); 222 mM for Cl- (pH 7.0, 10°C, double mutant R94H/E92Q)
KM: 1.6 mM for CO2 (pH 9.0, 25°C, mutant R94H/E92Q/I121V/I143V/I200T); 5.6 mM for CO2 (pH 9.0, 25°C, mutant R94H/E92Q/I143V/I200T); 5.9 mM for CO2 (pH 9.0, 25°C, mutant R94H/E92Q/I143V); 13 mM for CO2 (pH 9.0, 25°C, mutant R94H/E92Q/I121V); 15 mM for CO2 (pH 9.0, 25°C, mutant R94H/E92Q/I200T); 19 mM for CO2 (pH 9.0, 25°C, mutant R94H); 22 mM for CO2 (pH 9.0, 25°C, mutant R94H/E92Q)
kcat: 0.012 s-1 for CO2 (pH 9.0, 25°C, mutant R94H); 0.019 s-1 for CO2 (pH 9.0, 25°C, mutant R94H/E92Q/I143V); 0.023 s-1 for CO2 (pH 9.0, 25°C, mutant R94H/E92Q); 0.034 s-1 for CO2 (pH 9.0, 25°C, mutant R94H/E92Q/I121V); 0.038 s-1 for CO2 (pH 9.0, 25°C, mutant R94H/E92Q/I143V/I200T); 0.039 s-1 for CO2 (pH 9.0, 25°C, mutant R94H/E92Q/I121V/I143V/I200T); 0.046 s-1 for CO2 (pH 9.0, 25°C, mutant R94H/E92Q/I200T)
Variants: E115Q (site-directed mutagenesis, results in increased activity); E92Q (site-directed mutagenesis, results in increased activity); R117H (site-directed mutagenesis, replacement reconstructs a zinc-binding site and changes a catalytically inactive murine carbonic anhydrase-related protein to an active carbonic anhydrase); R94H (site-directed mutagenesis, replacement reconstructs a zinc-binding site and changes a catalytically inactive murine carbonic anhydrase-related protein to an active carbonic anhydrase); R94H/E92Q (site-directed mutagenesis); R94H/E92Q/I121V (site-directed mutagenesis); R94H/E92Q/I121V/I143V/I200T (site-directed mutagenesis); R94H/E92Q/I143V/I200T (site-directed mutagenesis); R94H/E92Q/I200T (site-directed mutagenesis)
pH range: 6-9
Stability: guanidine hydrochloride causes denaturation
Cloning: expressed in Escherichia coli BL21(DE3)
Names used: carbonic anhydrase; carbonic anhydrase-related protein; CARP

Elleby, B.; Chirica, L.C.; Tu, C.; Zeppezauer, M.; Lindskog, S. Characterization of carbonic anhydrase from Neisseria gonorrhoeae (2001), Eur. J. Biochem., 268, 1613-1619.
Organisms: Neisseria gonorrhoeae
Natural substrates and products: H2CO3 <=> CO2 + H2O
Substrates and products: 4-nitrophenyl acetate + H2O -> 4-nitrophenol + acetate
Metals and ions: Co2+ (can substitute for Zn2+); Zn2+ (zinc metalloenzyme)
Inhibitors (-): 6-ethoxy-2-benzo-thiazolesulfonamide; CN- (anion inhibition of the esterase activity); guanidine hydrochloride; N3- (anion inhibition of the esterase activity); NCO- (anion inhibition of the esterase activity); SCN- (anion inhibition of the esterase activity)
Ki: 0.000025 mM for 6-ethoxy-2-benzo-thiazolesulfonamide (pH 7.0, 10°C, mutant H66A); 0.000084 mM for 6-ethoxy-2-benzo-thiazolesulfonamide (pH 7.0, 10°C, wild-type enzyme); 0.027 mM for NCO- (pH 6.7, 25°C); 0.092 mM for CN- (pH 6.7, 25°C); 0.56 mM for N3- (pH 6.7, 25°C); 1.16 mM for SCN- (pH 6.7, 25°C)
Variants: H66A (higher sensitivity to inhibitor 6-ethoxy-2-benzo-thiazolesulfonamide)
pH range: 5-9
Stability: guanidine hydrochloride causes denaturation and inactivation
Cloning: cloned and expressed in Escherichia coli BL21(DE3)
Names used: CA; carbonic anhydrase; NGCA

Mallis, R.J.; Poland, B.W.; Chatterjee, T.K.; Fisher, R.A.; Darmawan, S.; Honzatko, R.B.; Thomas, J.A. Crystal structure of S-glutathiolated carbonic anhydrase III (2000), FEBS Lett., 482, 237-241.
Organisms: Rattus norvegicus
Protein: Ca3 (P14141)
Natural substrates and products: H2CO3 <=> CO2 + H2O
Source tissue: liver
Crystal structure: space group P2(1), a: 41.25 A, b: 44.73 A, c : 66.91 A
Cloning: cDNA sequenced
Names used: CAIII; carbonic anhydrase III

Alam, M.T.; Yamada, T.; Carlsson, U.; Ikai, A. The importance of being knotted: effects of the C-terminal knot structure on enzymatic and mechanical properties of bovine carbonic anhydrase II (2002), FEBS Lett., 519, 35-40.
Organisms: Bos taurus
Natural substrates and products: H2CO3 <=> CO2 + H2O
Inhibitors (-): p-aminomethylbenzenesulfonamide
Variants: Q253C (engineered protein)
Cloning: mutant genes expressed in Escherichia coli BL21 (DE3)
Purification: His-tagged recombinant protein
Names used: BCAII; BCAIIGln253Cys; carbonic anhydrase II

Tu, C.; Tripp, B.C.; Ferry, J.G.; Silverman, D.N. Bicarbonate as a proton donor in catalysis by Zn(II)- and Co(II)-containing carbonic anhydrases (2001), J. Am. Chem. Soc., 123, 5861-5866.
Organisms: Homo sapiens, Methanosarcina thermophila
Natural substrates and products: H2CO3 <=> CO2 + H2O [Homo sapiens, Methanosarcina thermophila]
Metals and ions: Co2+ (Co2+ containing) [Homo sapiens]; Zn2+ (Zn2+ containing) [Homo sapiens, Methanosarcina thermophila]
Variants: H64A (site-specific mutant) [Homo sapiens]
pH optimum: 7.8 [Methanosarcina thermophila]; 7.8-8.5 (mutant H64A) [Homo sapiens]
pH range: 7.2-9 [Methanosarcina thermophila]
Cloning: expressed in Escherichia coli [Homo sapiens, Methanosarcina thermophila]
Purification: recombinant enzyme [Homo sapiens, Methanosarcina thermophila]
Names used: Cam [Methanosarcina thermophila]; carbonic anhydrase [Methanosarcina thermophila]; human carbonic anhydrase II [Homo sapiens]

Loferer, M.J.; Tautermann, C.S.; Loeffler, H.H.; Liedl, K.R. Influence of backbone conformations of human carbonic anhydrase II on carbon dioxide hydration: Hydration pathways and binding of bicarbonate (2003), J. Am. Chem. Soc., 125, 8921-8927.
Organisms: Homo sapiens
Natural substrates and products: H2CO3 <=> CO2 + H2O (essential physiological function is to catalyze the hydration of carbon dioxide and the backreaction, the dehydration of bicarbonate)
Substrates and products: H2CO3 <=> CO2 + H2O
Metals and ions: Zn2+
Inhibitors (-): Cyanate
Cloning: cloned and overexpressed
Names used: carbonic anhydrase II; HCA II

Smith, K.S.; Ferry, J.G. A plant-type (beta-class) carbonic anhydrase in the thermophilic methanoarchaeon Methanobacterium thermoautotrophicum (1999), J. Bacteriol., 181, 6247-6253.
Organisms: Methanothermobacter thermautotrophicus
Natural substrates and products: H2CO3 <=> CO2 + H2O
Substrates and products: no esterase activity detected with p-phenylacetate as the substrate
Metals and ions: Zn2+ (zinc enzyme)
Inhibitors (-): azide; Iodide; nitrate
KM: 2.9 mM for CO2 (pH 8.5, 25°C)
kcat: 17000 s-1 for CO2 (pH 8.5, 25°C)
Specific activity: specific activity 39.0 U/mg, one unit = (t0-t)/t, where t0 is the time for the uncatalyzed reaction and t is the time of the catalyzed reaction
Subunits: tetramer (4 * 21000, SDS-PAGE, 4 * 18900, calculated on the basis of the amino acid composition deduced from the nucleotide sequence)
Molecular weight: 18900 Da (4 * 21000, SDS-PAGE, 4 * 18900, calculated on the basis of the amino acid composition deduced from the nucleotide sequence); 21000 Da (4 * 21000, SDS-PAGE, 4 * 18900, calculated on the basis of the amino acid composition deduced from the nucleotide sequence); 90000 Da (gel filtration)
Temperature optimum: 65 °C
Thermal stability: 75 °C (thermostable up to 75°C)
Cloning: DELTAH cab gene hyperexpressed in Escherichia coli
Purification: recombinant protein
Names used: plant-type (beta-class) carbonic anhydrase

Smith, K.S.; Cosper, N.J.; Stalhandske, C.; Scott, R.A.; Ferry, J.G. Structural and kinetic characterization of an archaeal beta-class carbonic anhydrase (2000), J. Bacteriol., 182, 6605-6613.
Organisms: Methanothermobacter thermautotrophicus, Spinacia oleracea
Protein: MTH_1582 (Q50565) [Methanothermobacter thermautotrophicus]; P16016 (spinach) [Spinacia oleracea]
Natural substrates and products: H2CO3 -> CO2 + H2O [Methanothermobacter thermautotrophicus]; H2CO3 <=> CO2 + H2O [Spinacia oleracea]
Metals and ions: Zn2+ (zinc hydroxide mechanism) [Methanothermobacter thermautotrophicus, Spinacia oleracea]
Subunits: octamer [Spinacia oleracea]; tetramer [Methanothermobacter thermautotrophicus]
pH range: 5.5-7.5 [Methanothermobacter thermautotrophicus]
Temperature optimum: 65-75 °C [Spinacia oleracea]
Thermal stability: 85 °C (most thermostable carbonic anhydrase, retains 90% activity after incubation for 15 min) [Spinacia oleracea]
Cloning: heterologously produced in Escherichia coli [Methanothermobacter thermautotrophicus]
Purification: recombinant enzyme [Methanothermobacter thermautotrophicus]
Names used: beta-class carbonic anhydrase [Methanothermobacter thermautotrophicus, Spinacia oleracea]; Cab [Methanothermobacter thermautotrophicus]

Smith, K.S.; Ingram-Smith, C.; Ferry, J.G. Roles of the conserved aspartate and arginine in the catalytic mechanism of an archaeal beta-class carbonic anhydrase (2002), J. Bacteriol., 184, 4240-4245.
Organisms: Methanothermobacter thermautotrophicus
Natural substrates and products: H2CO3 <=> CO2 + H2O
Metals and ions: Zn2+ (zinc-hydroxide mechanism of catalysis)
KM: 1.8 mM for CO2 (pH 8.5, 25°C, mutant D34E); 2.7 mM for CO2 (pH 8.5, 25°C, wild-type, MOPS buffer); 2.9 mM for CO2 (pH 8.5, 25°C, wild-type); 3.5 mM for CO2 (pH 8.5, 25°C, mutant D34A, MOPS buffer); 3.6 mM for CO2 (pH 8.5, 25°C, mutant D34A); 4.2 mM for CO2 (pH 8.5, 25°C, wild-type, imidazole buffer); 5.8 mM for CO2 (pH 8.5, 25°C, mutant D34A/R36A, imidazole buffer); 7.2 mM for CO2 (pH 8.5, 25°C, mutant R36K); 9.2 mM for CO2 (pH 8.5, 25°C, mutant D34A/R36A, MOPS buffer); 15.3 mM for CO2 (pH 8.5, 25°C, mutant D34A, imidazole buffer); 35.3 mM for CO2 (pH 8.5, 25°C, mutant R36A, MOPS buffer); 36.2 mM for CO2 (pH 8.5, 25°C, mutant R36A); 47.1 mM for CO2 (pH 8.5, 25°C, mutant R36A, imidazole buffer)
kcat: 24 s-1 for CO2 (pH 8.5, 25°C, mutant R36A, MOPS buffer); 30 s-1 for CO2 (pH 8.5, 25°C, mutant R36A, imidazole buffer); 46 s-1 for CO2 (pH 8.5, 25°C, mutant R36A); 92 s-1 for CO2 (pH 8.5, 25°C, mutant R36K); 260 s-1 for CO2 (pH 8.5, 25°C, mutant D34A/R36A, MOPS buffer); 520 s-1 for CO2 (pH 8.5, 25°C, mutant D34A/R36A); 1100 s-1 for CO2 (pH 8.5, 25°C, mutant D34A, MOPS buffer); 1500 s-1 for CO2 (pH 8.5, 25°C, mutant D34A/R36A, imidazole buffer); 3600 s-1 for CO2 (pH 8.5, 25°C, mutant D34E); 4200 s-1 for CO2 (pH 8.5, 25°C, mutant D34A); 9100 s-1 for CO2 (pH 8.5, 25°C, mutant D34A, imidazole buffer); 11000 s-1 for CO2 (pH 8.5, 25°C, wild-type, MOPS buffer); 13000 s-1 for CO2 (pH 8.5, 25°C, wild-type, imidazole buffer); 24000 s-1 for CO2 (pH 8.5, 25°C, wild-type)
Variants: D34A (site-directed mutagenesis); D34A/R36A (site-directed mutagenesis); D34E (site-directed mutagenesis); R36A (site-directed mutagenesis); R36K (site-directed mutagenesis)
pH range: 6.4-9
Cloning: wild-type and variant carbonic anhydrases heterologously produced in Escherichia coli BL21(DE3)
Names used: beta-class carbonic anhydrase; Cab

Mitsuhashi, S.; Mizushima, T.; Yamashita, E.; Yamamoto, M.; Kumasaka, T.; Moriyama, H.; Ueki, T.; Miyachi, S.; Tsukihara, T. X-ray structure of beta-carbonic anhydrase from the red alga, Porphyridium purpureum, reveals a novel catalytic site for CO2 hydration (2000), J. Biol. Chem., 275, 5521-5526.
Organisms: Porphyridium purpureum
Natural substrates and products: H2CO3 <=> CO2 + H2O
Metals and ions: Zn2+ (zinc-containing enzyme)
Subunits: homodimer
Crystal structure: hanging-drop vapor diffusion method
Names used: beta-CA; beta-carbonic anhydrase; CA

Strop, P.; Smith, K.S.; Iverson, T.M.; Ferry, J.G.; Rees, D.C. Crystal structure of the "cab"-type beta class carbonic anhydrase from the archaeon Methanobacterium thermoautotrophicum (2001), J. Biol. Chem., 276, 10299-10305.
Organisms: Methanothermobacter thermautotrophicus
Natural substrates and products: H2CO3 <=> CO2 + H2O
Metals and ions: Zn2+ (active site zinc)
Subunits: dimer
Crystal structure: crystals grown by hanging drop method, orthorhombic space group P2(1)2(1)2(1) with unit cell dimensions a : 54.9 A, b : 113.2 A, c : 156.2 A
Cloning: overexpressed in Escherichia coli
Names used: beta-class carbonic anhydrase; Cab; cab-type beta-class carbonic anhydrase

Tu, C.; Qian, M.; An, H.; Wadhwa, N.R.; Duda, D.; Yoshioka, C.; Pathak, Y.; McKenna, R.; Laipis, P.J.; Silverman, D.N. Kinetic analysis of multiple proton shulttles in the active site of human carbonic anhydrase (2002), J. Biol. Chem., 277, 38870-38876.
Organisms: Homo sapiens
Protein: CA2 (P00918)
Natural substrates and products: H2CO3 <=> CO2 + H2O
Metals and ions: Zn2+
Variants: F198L (site-specific mutagenesis, HCA III); H64A (site-specific mutagenesis, HCA II); K64H (site-specific mutagenesis, HCA III); K64H/F198L (site-specific mutagenesis, HCA III); K64H/R67H (site-specific mutagenesis, HCA III); R67H (site-specific mutagenesis, HCA III); Y7H (site-specific mutagenesis, HCA II); Y7H (site-specific mutagenesis, HCA III); Y7H/F198L (site-specific mutagenesis, HCA III); Y7H/H64A (site-specific mutagenesisHCA II); Y7H/K64H (site-specific mutagenesis, HCA III); Y7H/K64H/F198L (site-specific mutagenesis, HCA III)
pH optimum: 7
pH range: 5-9
Crystal structure: site-specific mutant Y7H, crystals produced by the hanging drop method, space group P2(1) with unit cell dimensions a : 42.9 A, b: 41.6 A, c : 73.0 A
Names used: carbonic anhydrase; HCA II; human carbonic anhydrase II; human carbonic anhydrase III

Lehtonen, J.; Shen, B.; Vihinen, M.; Casini, A.; Scozzafava, A.; Supuran, C.T.; Parkkila, A.K.; Saarnio, J.; Kivelae, A.J.; Waheed, A.; Sly, W.S.; Parkkila, S. Characterization of CA XIII, a novel member of the carbonic anhydrase isozyme family (2004), J. Biol. Chem., 279, 2719-2727.
Organisms: Homo sapiens, Mus musculus
Protein: Ca13 (Q9D6N1) [Mus musculus]
Natural substrates and products: H2CO3 <=> CO2 + H2O [Homo sapiens, Mus musculus]
Metals and ions: Zn2+ [Homo sapiens, Mus musculus]
Inhibitors (-): acetazolamide [Homo sapiens, Mus musculus]; Cyanate [Homo sapiens, Mus musculus]; sulfonamide [Mus musculus]
Ki: 0.000012 mM for acetazolamide (pH 7.5, 25°C, hCA II) [Homo sapiens]; 0.000017 mM for acetazolamide (pH 7.5, 25°C, mCA XIII) [Mus musculus]; 0.000025 mM for acetazolamide (pH 7.5, 25°C, hCA IX) [Homo sapiens]; 0.00004 mM for acetazolamide (pH 7.5, 25°C, hCA IV) [Homo sapiens]; 0.00006 mM for acetazolamide (pH 7.5, 25°C, mCA V) [Mus musculus]; 0.0002 mM for acetazolamide (pH 7.5, 25°C, hCA I) [Homo sapiens]; 0.00025 mM for Cyanate (pH 7.5, 25°C, mCA XIII) [Mus musculus]; 0.0007 mM for Cyanate (pH 7.5, 25°C, hCA I) [Homo sapiens]; 0.03 mM for Cyanate (pH 7.5, 25°C, hCA II and hCA IV) [Homo sapiens]; 0.031 mM for Cyanate (pH 7.5, 25°C, mCA V) [Mus musculus]; 0.043 mM for Cyanate (pH 7.5, 25°C, hCA IX) [Homo sapiens]; 0.3 mM for acetazolamide (pH 7.5, 25°C, hCA III) [Homo sapiens]
Source tissue: brain [Mus musculus]; colon [Homo sapiens]; embryo [Mus musculus]; enterocyte [Homo sapiens]; heart [Mus musculus]; kidney [Mus musculus]; leukocyte [Homo sapiens]; lung [Mus musculus]; no CA XIII transcript detected in liver [Mus musculus]; ovary [Homo sapiens]; prostate [Homo sapiens]; skeletal muscle [Mus musculus]; small intestine [Homo sapiens]; spleen [Homo sapiens, Mus musculus]; testis [Homo sapiens, Mus musculus]; thymus [Homo sapiens]
Molecular weight: 30000 Da (Western blotting) [Homo sapiens, Mus musculus]
Cloning: CA13 gene cDNA [Homo sapiens]; CA13 gene cDNA cloned into Escherichia coli TOP 10 [Mus musculus]
Purification: recombinant His-tagged enzyme [Mus musculus]
Names used: CA [Homo sapiens, Mus musculus]; CA XIII [Homo sapiens, Mus musculus]; carbonic anhydrase [Homo sapiens, Mus musculus]; hCA I [Homo sapiens]; HCA II [Homo sapiens]; hCA III [Homo sapiens]; hCA IV [Homo sapiens]; hCA IX [Homo sapiens]; mCA V [Mus musculus]; mCA XIII [Mus musculus]

Whittington, D.A.; Grubb, J.H.; Waheed, A.; Shah, G.N.; Sly, W.S.; Christianson, D.W. Expression, assay, and structure of the extracellular domain of murine carbonic anhydrase XIV (2004), J. Biol. Chem., 279, 7223-7228.
Organisms: Mus musculus
Natural substrates and products: H2CO3 <=> CO2 + H2O
Metals and ions: Zn2+ (zinc-containing enzyme)
Localisation: membrane (transmembrane protein)
Source tissue: kidney
Post-translational modification: glycoprotein
Subunits: multimer (x * 29500, amino acid sequence, CA14x, x * 44000, SDS-PAGE, CA14x)
Molecular weight: 29500 Da (calculated from amino acid sequence, CA14x); 44000 Da (SDS-PAGE, CA14x); 120000 Da (gel filtration, CA14x)
Crystal structure: crystallized by hanging drop vapor diffusion method, crystals belong to space group P2(1) with unit cell dimesions a : 59.0 A, b : 75.6 A, c : 73.2 A
Cloning: cDNA cloned and expressed in COS-7 cells
Names used: (CA) XIV; CA; CA14x; carbonic anhydrase; carbonic anhydrase XIV

Briganti, F.; Tilli, S.; Mincione, G.; Mincione, F.; Menabuoni, L.; Supuran, C.T. Carbonic anhydrase inhibitors. Metal complexes of 5-(2-chlorophenyl)-1,3,4-thiadiazole-2-sulfonamide with topical intraocular pressure lowering properties: The influence of metal ions upon the pharmacological activity (2000), J. Enzyme Inhib., 15, 185-200.
Organisms: Bos taurus, Homo sapiens
Natural substrates and products: H2CO3 <=> CO2 + H2O [Homo sapiens, Bos taurus]
Metals and ions: Zn2+ [Homo sapiens, Bos taurus]
Inhibitors (-): 5-(2-chlorophenyl)-1,3,4-thiadiazole-2-sulfonamide [Bos taurus, Homo sapiens]; acetazolamide [Bos taurus, Homo sapiens]; benzolamide [Bos taurus, Homo sapiens]; chlorazolamide [Bos taurus, Homo sapiens]; dorzolamide [Bos taurus, Homo sapiens]; ethoxzolamide [Bos taurus, Homo sapiens]; methazolamide [Bos taurus, Homo sapiens]
Ki: 0.000003 mM for chlorazolamide (pH 7.4, 25°C, hCA II) [Homo sapiens]; 0.000008 mM for ethoxzolamide (pH 7.4, 25°C, hCA II) [Homo sapiens]; 0.000009 mM for dorzolamide (pH 7.4, 25°C, hCA II) [Homo sapiens]; 0.000009 mM for benzolamide (pH 7.4, 25°C, hCA II) [Homo sapiens]; 0.000012 mM for benzolamide (pH 7.4, 25°C, bCA IV) [Bos taurus]; 0.000012 mM for acetazolamide (pH 7.4, 25°C, hCA II) [Homo sapiens]; 0.000013 mM for ethoxzolamide (pH 7.4, 25°C, bCA IV) [Bos taurus]; 0.000014 mM for methazolamide (pH 7.4, 25°C, hCA II) [Homo sapiens]; 0.000015 mM for chlorazolamide (pH 7.4, 25°C, bCA IV) [Bos taurus]; 0.000015 mM for chlorazolamide (pH 7.4, 25°C, hCA I) [Homo sapiens]; 0.000018 mM for benzolamide (pH 7.4, 25°C, hCA I) [Homo sapiens]; 0.000025 mM for ethoxzolamide (pH 7.4, 25°C, hCA I) [Homo sapiens]; 0.000043 mM for dorzolamide (pH 7.4, 25°C, bCA IV) [Bos taurus]; 0.00022 mM for acetazolamide (pH 7.4, 25°C, bCA IV) [Bos taurus]; 0.00024 mM for methazolamide (pH 7.4, 25°C, bCA IV) [Bos taurus]; 0.00078 mM for methazolamide (pH 7.4, 25°C, hCA I) [Homo sapiens]; 0.0009 mM for acetazolamide (pH 7.4, 25°C, hCA I) [Homo sapiens]; 0.05 mM for dorzolamide (pH 7.4, 25°C, hCA I) [Homo sapiens]
Localisation: microsome [Bos taurus]
Source tissue: lung [Bos taurus]
Cloning: CA I and CA II cDNA expressed in Escherichia coli BL21 (DE3) [Homo sapiens]
Names used: bCA IV [Homo sapiens, Bos taurus]; CA [Homo sapiens, Bos taurus]; CA I [Homo sapiens]; CA II [Homo sapiens]; CA IV [Homo sapiens]; carbonic anhydrase [Homo sapiens, Bos taurus]

Fenesan, I.; Popescu, R.; Scozzafava, A.; Crucin, V.; Mateiciuc, E.; Bauer, R.; Ilies, M.A.; Supuran, C.T. Carbonic anhydrase inhibitors; phosphoryl-sulfonamides-a new class of high affinity inhibitors of isozymes I and II (2000), J. Enzyme Inhib., 15, 297-310.
Organisms: Homo sapiens
Natural substrates and products: H2CO3 <=> CO2 + H2O
Substrates and products: 4-nitrophenyl acetate + H2O -> 4-nitrophenol + acetate
Metals and ions: Zn2+
Inhibitors (-): ArSO2-NHPO3H2; N,N'-biphosphoryl-4,5-dichloro-1,3-benzenesulfonamide; N-phosphoryl-4-carboxy-benzenesulfonamide; N-phosphoryl-6-nitro-benzothiazole-2-sulfonamide; N-phosphoryl-benzothiazole -2-sulfonamide
Ki: 0.000002 mM for N-phosphoryl-6-nitro-benzothiazole-2-sulfonamide (pH 7.4, 25°C, hCA II); 0.000003 mM for N-phosphoryl-benzothiazole-2-sulfonamide (pH 7.4, 25°C, hCA II); 0.000007 mM for N-phosphoryl-6-nitro-benzothiazole-2-sulfonamide (pH 7.4, 25°C, hCA I); 0.00001 mM for N-phosphoryl-benzothiazole-2-sulfonamide (pH 7.4, 25°C, hCA I); 0.000015 mM for N,N'-biphosphoryl-4,5-dichloro-1,3-benzenesulfonamide (pH 7.4, 25°C, hCA II); 0.000045 mM for N-phosphoryl-4-carboxy-benzenesulfonamide (pH 7.4, 25°C, hCA II); 0.000052 mM for N,N'-biphosphoryl-4,5-dichloro-1,3-benzenesulfonamide (pH 7.4, 25°C, hCA I); 0.000125 mM for N-phosphoryl-4-carboxy-benzenesulfonamide (pH 7.4, 25°C, hCA I)
Cloning: CA I and CA II cDNAs expressed in Escherichia coli BL21 (DE3)
Application: pharmacology (extensively investigated enzyme as a target for drug design)
Names used: CA I; CA II; carbonic anhydrase

Scozzafava, A.; Banciu, M.D.; Popescu, A.; Supuran, C.T. Carbonic anhydrase inhibitors: Inhibition of isozymes I, II and IV by sulfamide and sulfamic acid derivatives (2000), J. Enzyme Inhib., 15, 443-453.
Organisms: Bos taurus, Homo sapiens
Natural substrates and products: H2CO3 <=> CO2 + H2O [Homo sapiens, Bos taurus]
Substrates and products: 4-nitrophenyl acetate + H2O <=> 4-nitrophenol + acetate [Homo sapiens, Bos taurus]
Metals and ions: Zn2+ [Homo sapiens, Bos taurus]
Inhibitors (-): (2,4,6-triisopropylphenyl)sulfonylsulfamic acid [Bos taurus, Homo sapiens]; (2,4,6-tripropylphenyl)sulfonylsulfamic acid [Bos taurus, Homo sapiens]; (2,5-dichlorophenyl)sulfonylsulfamic acid [Bos taurus, Homo sapiens]; (2-nitrophenyl)sulfonylsulfamic acid [Bos taurus, Homo sapiens]; (3,5-dichloro-2-hydroxyphenyl)sulfonylsulfamic acid [Bos taurus, Homo sapiens]; (3-chloro-4-nitrophenyl)sulfonylsulfamic acid [Bos taurus, Homo sapiens]; (3-nitrophenyl)sulfonylsulfamic acid [Bos taurus, Homo sapiens]; (4-acetylphenyl)sulfonylsulfamic acid [Bos taurus, Homo sapiens]; (4-bromophenyl)sulfonylsulfamic acid [Bos taurus, Homo sapiens]; (4-chlorophenyl)sulfonylsulfamic acid [Bos taurus, Homo sapiens]; (4-fluorophenyl)sulfonylsulfamic acid [Bos taurus, Homo sapiens]; (4-iodophenyl)sulfonylsulfamic acid [Bos taurus, Homo sapiens]; (4-methoxyphenyl)sulfonylsulfamic acid [Bos taurus, Homo sapiens]; (4-methylphenyl)sulfonylsulfamic acid [Bos taurus, Homo sapiens]; (4-nitrophenyl)sulfonylsulfamic acid [Bos taurus, Homo sapiens]; (heptadecafluorooctyl)sulfonylsulfamic acid [Bos taurus, Homo sapiens]; (nonafluorobutyl)sulfonylsulfamic acid [Bos taurus, Homo sapiens]; (pentafluorophenyl)sulfonylsulfamic acid [Bos taurus, Homo sapiens]; (trichloromethyl)sulfonylsulfamic acid [Bos taurus, Homo sapiens]; (trifluoromethyl)sulfonylsulfamic acid [Bos taurus, Homo sapiens]; 1-naphthylsulfonylsulfamic acid [Bos taurus, Homo sapiens]; 2-naphthylsulfonylsulfamic acid [Bos taurus, Homo sapiens]; 3-[(sulfoamino)sulfonyl]benzoic acid [Bos taurus, Homo sapiens]; 3-[[(aminosulfonyl)amino]sulfonyl]benzoic acid [Bos taurus, Homo sapiens]; 4-acetyl-N-(aminosulfonyl)benzenesulfonamide [Bos taurus, Homo sapiens]; 4-[(sulfoamino)sulfonyl]benzoic acid [Bos taurus, Homo sapiens]; 4-[[(aminosulfonyl)amino]sulfonyl]benzoic acid [Bos taurus, Homo sapiens]; benzylsulfonylsulfamic acid [Bos taurus, Homo sapiens]; isopropylsulfonylsulfamic acid [Bos taurus, Homo sapiens]; methylsulfonylsulfamic acid [Bos taurus, Homo sapiens]; N,N-dimethylamidimidodisulfuric acid [Bos taurus, Homo sapiens]; N,N-dimethylimidodisulfuric diamide [Bos taurus, Homo sapiens]; N-(4-[(E)-[(aminosulfonyl)imino]methyl]phenyl)acetamide [Bos taurus, Homo sapiens]; N-(4-[[(aminosulfonyl)amino]sulfonyl]phenyl)acetamide [Bos taurus, Homo sapiens]; N-(aminosulfonyl)-1,1,1-trichloromethanesulfonamide [Bos taurus, Homo sapiens]; N-(aminosulfonyl)-1,1,1-trifluoromethanesulfonamide [Bos taurus, Homo sapiens]; N-(aminosulfonyl)-1,1,2,2,3,3,4,4,4-nonafluorobutane-1-sulfonamide [Bos taurus, Homo sapiens]; N-(aminosulfonyl)-1,1,2,2,3,3,4,4,5,5,6,6,7,7,8,8,8-heptadecafluorooctane-1-sulfonamide [Bos taurus, Homo sapiens]; N-(aminosulfonyl)-1-(7,7-dimethylbicyclo[2.2.1]hept-1-yl)methanesulfonamide [Bos taurus, Homo sapiens]; N-(aminosulfonyl)-1-phenylmethanesulfonamide [Bos taurus, Homo sapiens]; N-(aminosulfonyl)-2,3,4,5,6-pentafluorobenzenesulfonamide [Bos taurus, Homo sapiens]; N-(aminosulfonyl)-2,4,6-triisopropylbenzenesulfonamide [Bos taurus, Homo sapiens]; N-(aminosulfonyl)-2,4,6-tripropylbenzenesulfonamide [Bos taurus, Homo sapiens]; N-(aminosulfonyl)-2,5-dichlorobenzenesulfonamide [Bos taurus, Homo sapiens]; N-(aminosulfonyl)-2-nitrobenzenesulfonamide [Bos taurus, Homo sapiens]; N-(aminosulfonyl)-3,5-dichloro-2-hydroxybenzenesulfonamide [Bos taurus, Homo sapiens]; N-(aminosulfonyl)-3-(trifluoromethyl)benzenesulfonamide [Bos taurus, Homo sapiens]; N-(aminosulfonyl)-3-chloro-4-nitrobenzenesulfonamide [Bos taurus, Homo sapiens]; N-(aminosulfonyl)-3-nitrobenzenesulfonamide [Bos taurus, Homo sapiens]; N-(aminosulfonyl)-4-bromobenzenesulfonamide [Bos taurus, Homo sapiens]; N-(aminosulfonyl)-4-chlorobenzenesulfonamide [Bos taurus, Homo sapiens]; N-(aminosulfonyl)-4-fluorobenzenesulfonamide [Bos taurus, Homo sapiens]; N-(aminosulfonyl)-4-iodobenzenesulfonamide [Bos taurus, Homo sapiens]; N-(aminosulfonyl)-4-methoxybenzenesulfonamide [Bos taurus, Homo sapiens]; N-(aminosulfonyl)-4-methylbenzenesulfonamide [Bos taurus, Homo sapiens]
Inhibitors (-): N-(aminosulfonyl)-4-nitrobenzenesulfonamide [Bos taurus, Homo sapiens]; N-(aminosulfonyl)-5-(dimethylamino)naphthalene-1-sulfonamide [Bos taurus, Homo sapiens]; N-(aminosulfonyl)benzenesulfonamide [Bos taurus, Homo sapiens]; N-(aminosulfonyl)methanesulfonamide [Bos taurus, Homo sapiens]; N-(aminosulfonyl)naphthalene-1-sulfonamide [Bos taurus, Homo sapiens]; N-(aminosulfonyl)naphthalene-2-sulfonamide [Bos taurus, Homo sapiens]; N-(aminosulfonyl)propane-2-sulfonamide [Bos taurus, Homo sapiens]; N-(aminosulfonyl)quinoline-8-sulfonamide [Bos taurus, Homo sapiens]; N-(aminosulfonyl)thiophene-2-sulfonamide [Bos taurus, Homo sapiens]; N-[(1E)-(1-methyl-1H-pyrrol-2-yl)methylene]sulfamide [Bos taurus, Homo sapiens]; N-[(1E)-(3,4,5-trimethoxyphenyl)methylene]sulfamide [Bos taurus, Homo sapiens]; N-[(1E)-(3-nitrophenyl)methylene]sulfamide [Bos taurus, Homo sapiens]; N-[(1E)-(4-methoxyphenyl)methylene]sulfamide [Bos taurus, Homo sapiens]; N-[(1E)-(4-methylphenyl)methylene]sulfamide [Bos taurus, Homo sapiens]; N-[(1E)-(4-nitrophenyl)methylene]sulfamide [Bos taurus, Homo sapiens]; N-[(1E)-(5-methylthien-2-yl)methylene]sulfamide [Bos taurus, Homo sapiens]; N-[(1E)-phenylmethylene]sulfamide [Bos taurus, Homo sapiens]; N-[(1E)-thien-2-ylmethylene]sulfamide [Bos taurus, Homo sapiens]; N-[(1E)-[4-(dimethylamino)phenyl]methylene]sulfamide [Bos taurus, Homo sapiens]; phenylsulfonylsulfamic acid [Bos taurus, Homo sapiens]; quinolin-8-ylsulfonylsulfamic acid [Bos taurus, Homo sapiens]; tert-butyl 3-[[(aminosulfonyl)amino]sulfonyl]phenylcarbamate [Bos taurus, Homo sapiens]; tert-butyl 4-[[(aminosulfonyl)amino]sulfonyl]phenylcarbamate [Bos taurus, Homo sapiens]; tert-butyl 5-[[(aminosulfonyl)amino]sulfonyl]-2-hydroperoxyphenylcarbamate [Bos taurus, Homo sapiens]; thien-2-ylsulfonylsulfamic acid [Bos taurus, Homo sapiens]; [(7,7-dimethylbicyclo[2.2.1]hept-1-yl)methyl]sulfonylsulfamic acid [Bos taurus, Homo sapiens]; [3-(trifluoromethyl)phenyl]sulfonylsulfamic acid [Bos taurus, Homo sapiens]; [3-[(tert-butoxycarbonyl)amino]-4-hydroperoxyphenyl]sulfonylsulfamic acid [Bos taurus, Homo sapiens]; [3-[(tert-butoxycarbonyl)amino]phenyl]sulfonylsulfamic acid [Bos taurus, Homo sapiens]; [4-(acetylamino)phenyl]sulfonylsulfamic acid [Bos taurus, Homo sapiens]; [4-[(tert-butoxycarbonyl)amino]phenyl]sulfonylsulfamic acid [Bos taurus, Homo sapiens]; [5-(dimethylamino)-1-naphthyl]sulfonylsulfamic acid [Bos taurus, Homo sapiens]; [[(2-methylphenyl)sulfonyl]amino]carbonylsulfamic acid [Bos taurus, Homo sapiens]; [[(2-methylphenyl)sulfonyl]amino]carbonylsulfamic amide [Bos taurus, Homo sapiens]; [[(4-chlorophenyl)sulfonyl]amino]carbonylsulfamic acid [Bos taurus, Homo sapiens]; [[(4-chlorophenyl)sulfonyl]amino]carbonylsulfamic amide [Bos taurus, Homo sapiens]; [[(4-fluorophenyl)sulfonyl]amino]carbonylsulfamic acid [Bos taurus, Homo sapiens]; [[(4-fluorophenyl)sulfonyl]amino]carbonylsulfamic amide [Bos taurus, Homo sapiens]; [[(4-methylphenyl)sulfonyl]amino]carbonylsulfamic acid [Bos taurus, Homo sapiens]; [[(4-methylphenyl)sulfonyl]amino]carbonylsulfamic amide [Bos taurus, Homo sapiens]
Ki: 0.000003 mM for (pentafluorophenyl)sulfonylsulfamic acid (pH 7.4, 25°C, isozyme hCA I) [Homo sapiens]; 0.000004 mM for [[(4-chlorophenyl)sulfonyl]amino]carbonylsulfamic acid (pH 7.4, 25°C, isozyme hCA I) [Homo sapiens]; 0.000006 mM for 3-[(sulfoamino)sulfonyl]benzoic acid (pH 7.4, 25°C, isozyme hCA I) [Homo sapiens]; 0.000006 mM for [[(4-fluorophenyl)sulfonyl]amino]carbonylsulfamic acid (pH 7.4, 25°C, isozyme hCA I) [Homo sapiens]; 0.000008 mM for 4-[(sulfoamino)sulfonyl]benzoic acid (pH 7.4, 25°C, isozyme hCA I) [Homo sapiens]; 0.000008 mM for [[(2-methylphenyl)sulfonyl]amino]carbonylsulfamic acid (pH 7.4, 25°C, isozyme hCA I) [Homo sapiens]; 0.00001 mM for (2,5-dichlorophenyl)sulfonylsulfamic acid (pH 7.4, 25°C, isozyme hCA I) [Homo sapiens]; 0.00001 mM for [[(4-methylphenyl)sulfonyl]amino]carbonylsulfamic acid (pH 7.4, 25°C, isozyme hCA I) [Homo sapiens]; 0.00001 mM for (pentafluorophenyl)sulfonylsulfamic acid (pH 7.4, 25°C, isozyme hCA II) [Homo sapiens]; 0.00001 mM for 3-[(sulfoamino)sulfonyl]benzoic acid (pH 7.4, 25°C, isozyme hCA II) [Homo sapiens]; 0.00001 mM for 4-[(sulfoamino)sulfonyl]benzoic acid (pH 7.4, 25°C, isozyme hCA II) [Homo sapiens]; 0.00002 mM for [[(4-fluorophenyl)sulfonyl]amino]carbonylsulfamic acid (pH 7.4, 25°C, isozyme hCA II) [Homo sapiens]; 0.00002 mM for [[(4-chlorophenyl)sulfonyl]amino]carbonylsulfamic acid (pH 7.4, 25°C, isozyme hCA II) [Homo sapiens]; 0.00002 mM for N-[(1E)-(3,4,5-trimethoxyphenyl)methylene]sulfamide (pH 7.4, 25°C, isozyme hCA II) [Homo sapiens]; 0.00002 mM for N-[(1E)-[4-(dimethylamino)phenyl]methylene]sulfamide (pH 7.4, 25°C, isozyme hCA II) [Homo sapiens]; 0.00003 mM for [3-[(tert-butoxycarbonyl)amino]-4-hydroperoxyphenyl]sulfonylsulfamic acid (pH 7.4, 25°C, isozyme hCA I) [Homo sapiens]; 0.00003 mM for [[(4-methylphenyl)sulfonyl]amino]carbonylsulfamic acid (pH 7.4, 25°C, isozyme hCA II) [Homo sapiens]; 0.00003 mM for [[(2-methylphenyl)sulfonyl]amino]carbonylsulfamic acid (pH 7.4, 25°C, isozyme hCA II) [Homo sapiens]; 0.00003 mM for N-(4-[(E)-[(aminosulfonyl)imino]methyl]phenyl)acetamide (pH 7.4, 25°C, isozyme hCA II) [Homo sapiens]; 0.00004 mM for N-[(1E)-(5-methylthien-2-yl)methylene]sulfamide (pH 7.4, 25°C, isozyme hCA II) [Homo sapiens]; 0.00004 mM for N-[(1E)-(4-methoxyphenyl)methylene]sulfamide (pH 7.4, 25°C, isozyme hCA II) [Homo sapiens]; 0.00005 mM for [4-[(tert-butoxycarbonyl)amino]phenyl]sulfonylsulfamic acid (pH 7.4, 25°C, isozyme hCA I) [Homo sapiens]; 0.00005 mM for N-(aminosulfonyl)-2,3,4,5,6-pentafluorobenzenesulfonamide (pH 7.4, 25°C, isozyme hCA I) [Homo sapiens]; 0.00005 mM for [[(4-chlorophenyl)sulfonyl]amino]carbonylsulfamic amide (pH 7.4, 25°C, isozyme hCA I) [Homo sapiens]; 0.00005 mM for [[(2-methylphenyl)sulfonyl]amino]carbonylsulfamic amide (pH 7.4, 25°C, isozyme hCA I) [Homo sapiens]; 0.00005 mM for N-[(1E)-thien-2-ylmethylene]sulfamide (pH 7.4, 25°C, isozyme hCA II) [Homo sapiens]; 0.00005 mM for N-[(1E)-(4-methylphenyl)methylene]sulfamide (pH 7.4, 25°C, isozyme hCA II) [Homo sapiens]; 0.00006 mM for [3-(trifluoromethyl)phenyl]sulfonylsulfamic acid (pH 7.4, 25°C, isozyme hCA I) [Homo sapiens]; 0.00006 mM for 4-[[(aminosulfonyl)amino]sulfonyl]benzoic acid (pH 7.4, 25°C, isozyme hCA I) [Homo sapiens]; 0.00006 mM for [[(4-methylphenyl)sulfonyl]amino]carbonylsulfamic amide (pH 7.4, 25°C, isozyme hCA I) [Homo sapiens]; 0.00006 mM for N-[(1E)-phenylmethylene]sulfamide (pH 7.4, 25°C, isozyme hCA II) [Homo sapiens]; 0.00007 mM for [4-(acetylamino)phenyl]sulfonylsulfamic acid (pH 7.4, 25°C, isozyme hCA I) [Homo sapiens]; 0.00007 mM for 3-[[(aminosulfonyl)amino]sulfonyl]benzoic acid (pH 7.4, 25°C, isozyme hCA I) [Homo sapiens]; 0.00007 mM for N-[(1E)-(1-methyl-1H-pyrrol-2-yl)methylene]sulfamide (pH 7.4, 25°C, isozyme hCA II) [Homo sapiens]; 0.00008 mM for [[(4-fluorophenyl)sulfonyl]amino]carbonylsulfamic amide (pH 7.4, 25°C, isozyme hCA I) [Homo sapiens]; 0.00009 mM for (3-chloro-4-nitrophenyl)sulfonylsulfamic acid (pH 7.4, 25°C, isozyme hCA I) [Homo sapiens]